# SAR260301
Type: synthetic organic

Targets:
1. phosphatidylinositol 3-kinase catalytic subunit type 3 [PIK3C3] (inhibitor, inhibition; pIC50 6.7; human; PMID 24387221)
2. phosphatidylinositol-4,5-bisphosphate 3-kinase catalytic subunit alpha [PIK3CA] (inhibitor, inhibition; pIC50 5.8; human; PMID 24387221)
3. phosphatidylinositol-4,5-bisphosphate 3-kinase catalytic subunit beta [PIK3CB] (inhibitor, inhibition, selective; pIC50 7.6; human; PMID 24387221)
4. phosphatidylinositol-4,5-bisphosphate 3-kinase catalytic subunit delta [PIK3CD] (inhibitor, inhibition; pIC50 6.3; human; PMID 24387221)
5. phosphatidylinositol-4-phosphate 3-kinase catalytic subunit type 2 gamma [PIK3C2G] (inhibitor, inhibition; pIC50 5.4; human; PMID 24387221)